# maltose transport system permease protein
KEGG ortholog K25088
Symbol: musG

[Functional classification]
KEGG Orthology (KO) > Brite Hierarchies > Protein families: signaling and cellular processes > Transporters
Transporters > ABC transporters, prokaryotic type > Saccharide, polyol, and lipid transporters > Maltose transporter

[Cross-references]
COG: COG0395
TC: 3.A.1.1.45

[References]
Henrich A et al. Maltose uptake by the novel ABC transport system MusEFGK2I causes increased expression of ptsG in Corynebacterium glutamicum. J Bacteriol 195:2573-84 (2013) doi:10.1128/JB.01629-12
